A compound

Properties
  Formula: C8H18O
  Exact mass: 130.1358
  Mol weight: 130.23

Reactions
  this compound + NAD+ <=> Octanal + NADH + H+ (R02878, EC 1.1.1.1, 1.1.1.73)
  Octane + 2 Reduced rubredoxin + Oxygen + 2 H+ <=> this compound + 2 Oxidized rubredoxin + H2O (R02879, EC 1.14.15.3)

Classification
  Lipids > FA  Fatty acyls > FA05 Fatty alcohols

This compound is 1-Octanol.
KEGG compound C00756
Also called: Octan-1-ol

Cross-references
  CAS: 111-87-5
  PubChem: 4018
  ChEBI: 16188
  LIPIDMAPS: LMFA05000130
  KNApSAcK: C00001264
  PDB-CCD: OC9[PDBj]
  NIKKAJI: J2.459G
